Pathway figure: Putative pathway and gene operon of glycogen synthesis and degradation in L
Paper: Quantitative Proteogenomics and the Reconstruction of the Metabolic Pathway in Lactobacillus mucosae LM1. Edward Alain B. Pajarillo, et al. Korean J Food Sci Anim Resour. 2015;35(5):692-702. PMC4670900, F5

Caption: Putative pathway and gene operon of glycogen synthesis and degradation in L. mucosae LM1. (A) Glucose is converted to glucose-6-phosphate then glucose-1-phosphate, which acts as the substrate for GlgC and GlgD to form α-D-glucose phosphate. GlgA creates linear α-1,4-glucan through the transfer of glucosyl moieties, which will be cleaved by GlgB to attach glucan chains and create glycogen. Glycogen biosynthesis is indicated by black arrows, whereas glycogen degradation is indicated by dashed grey arrows. (B) The organization of the 10.1 kb gene operon encoding for the synthesis and degradation of glycan in L. mucosae LM1.
